4-thiouridine + ATP = 4-thiouridine 5'-phosphate + ADP + H(+)
Rhea reaction RHEA:63980

Left side:
- 4-thiouridine: CHEBI:20480; formula C9H12N2O5S, charge 0; SMILES O=c1[nH]c(=S)ccn1[C@@H]1O[C@H](CO)[C@@H](O)[C@H]1O
- ATP [ATP(4−)]: CHEBI:30616; formula C10H12N5O13P3, charge -4; SMILES Nc1ncnc2c1ncn2[C@@H]1O[C@H](COP(=O)([O-])OP(=O)([O-])OP(=O)([O-])[O-])[C@@H](O)[C@H]1O
Right side:
- 4-thiouridine 5'-phosphate [4-thiouridine 5'-monophosphate(2−)]: CHEBI:149644; formula C9H11N2O8PS, charge -2; SMILES O=c1[nH]c(=S)ccn1[C@@H]1O[C@H](COP(=O)([O-])[O-])[C@@H](O)[C@H]1O
- ADP [ADP(3−)]: CHEBI:456216; formula C10H12N5O10P2, charge -3; SMILES Nc1ncnc2c1ncn2[C@@H]1O[C@H](COP(=O)([O-])OP(=O)([O-])[O-])[C@@H](O)[C@H]1O
- H(+) [hydron]: CHEBI:15378; formula H, charge 1; SMILES [H+]
Reaction SMILES (left to right): O=C1NC(=S)C=CN1[C@@H]1O[C@H](CO)[C@@H](O)[C@H]1O.NC1=NC=NC2=C1N=CN2[C@@H]1O[C@H](COP(=O)([O-])OP(=O)([O-])OP(=O)([O-])[O-])[C@@H](O)[C@H]1O>>O=C1NC(=S)C=CN1[C@@H]1O[C@H](COP(=O)([O-])[O-])[C@@H](O)[C@H]1O.NC1=NC=NC2=C1N=CN2[C@@H]1O[C@H](COP(=O)([O-])OP(=O)([O-])[O-])[C@@H](O)[C@H]1O.[H+]
Status: approved, chemically balanced.

Literature: PMID:11306702
